Organism: Homo sapiens
Source: DIANA-TarBase

Experimentally supported targets (22):
ANXA4, ATG16L1, CEP192, CEP55, CHD9, CRK, DCP1A, EFR3A, GPBP1, GPI, HLA-DPA1, KIT, NDC80, PARG, PLCL2, RAMAC, RPA1, SFT2D1, SMURF2, TET2, TP53INP1, UFL1

microRNA: hsa-miR-1179
